One subsystem of Canto-Encalada2022-FBA of simultaneous degradation of ammonia and pollutants (BioModels BIOMD0000001061), a genome-scale metabolic model of Nitrosomonas europaea: 4 reactions and 5 genes.
The model assigns no subsystems; reactions are grouped by the KEGG pathway of their KEGG reaction, so a group may be only a fragment of its pathway.

1. Glutamate racemase, EC 5.1.1.3
   D-Glutamate <-> L-Glutamate  (cytosol)
   Genes: ALW85_RS02370

2. Glutamate dehydrogenase (NADP), EC 1.4.1.13, 1.4.1.3, 1.4.1.4
   L-Glutamate + H2O + NADP+ <-> 2-Oxoglutarate + H+ + NADPH + Ammonium  (cytosol)
   Genes: ALW85_RS04490 or ALW85_RS08435

3. UDP-N-acetylmuramoyl-L-alanine synthetase, EC 6.3.2.8
   L-Alanine + ATP + UDP-N-acetylmuramate -> ADP + H+ + Phosphate + UDP-N-acetylmuramoyl-L-alanine  (cytosol)
   Genes: ALW85_RS05175

4. UDP-N-acetylmuramoyl-L-alanyl-D-glutamate synthetase, EC 6.3.2.9
   ATP + D-Glutamate + UDP-N-acetylmuramoyl-L-alanine -> ADP + H+ + Phosphate + UDP-N-acetylmuramoyl-L-alanyl-D-glutamate  (cytosol)
   Genes: ALW85_RS05160

Genes: ALW85_RS04490, ALW85_RS08435, ALW85_RS02370, ALW85_RS05160, ALW85_RS05175

Subsystem: D-Glutamine and D-glutamate metabolism